# Crypt cells
Organism: Homo sapiens
Source: PanglaoDB, cell type

Members (16):
1. ASCL2, AXIN2, BMI1, EPHB2, HOPX, KCNE3, KCNQ1, LGR5, LRIG1, MSI1, OLFM4, PROM1, SLC12A2, SMOC2, TERT, TNFRSF19